Regulon: YhcF regulon
Organism: Pediococcus pentosaceus ATCC 25745
Source: RegPrecise 3
Regulator type: Transcription factor
Size: 3 genes in 1 operons
Method: comparative genomics reconstruction; positions are relative to the first gene's start codon
Biological process: Multidrug resistance; Multidrug efflux
Regulator family: GntR/Others
Regulator locus tag: PEPE_0054
Regulog: YhcF - Lactobacillaceae

Regulated operons:
- yhcF-yhcG-yhcI. Site: AGTGTATTAGAAAACTAGTACACA at -37 (score 6.5). Genes: yhcF (PEPE_0054): Transcriptional regulator, GntR family; yhcG (PEPE_0053): ABC-type multidrug transport system, ATPase component; yhcI (PEPE_0052): ABC-type multidrug transport system, permease component.
